Reaction: 7-Cyano-7-deazaguanosine-5'-monophosphate + NADPH + H+ <=> 7-Cyano-7-deazainosine-5'-monophosphate + NADP+ + Ammonia
KEGG reaction R13810

Equation
7-Cyano-7-deazaguanosine-5'-monophosphate + NADPH + H+ <=> 7-Cyano-7-deazainosine-5'-monophosphate + NADP+ + Ammonia

Substrate-product pairs
- 7-Cyano-7-deazaguanosine-5'-monophosphate / 7-Cyano-7-deazainosine-5'-monophosphate (RC00457)

Pathways
- Biosynthesis of various antibiotics (map00998)

Enzymes
- (EC 1.7.1.-)

Orthologs
- K29335 (K29335)

Comment
- 7-cyano-7-deaza-GMP reductase

References
- McCarty RM and Bandarian V. Deciphering deazapurine biosynthesis: pathway for pyrrolopyrimidine nucleosides toyocamycin and sangivamycin. Chem Biol 15:790-8 (2008) PMID:18721750
